Reaction catalysed:
- (R)-2-methylpyrrolidine + NADP(+) = 2-methyl-1-pyrroline + NADPH + H(+)
Rhea reactions: (R)-2-methylpyrrolidine + NADP(+) = 2-methyl-1-pyrroline + NADPH + H(+) (RHEA:41404)

This is EC 1.5.1.48, 2-methyl-1-pyrroline reductase.
Other names: (R)-imine reductase
Class: Oxidoreductases (EC 1.-.-.-) > Acting on the CH-NH group of donors (EC 1.5.-.-) > With NAD(+) or NADP(+) as acceptor (EC 1.5.1.-)
Comments:
- The enzyme from the bacterium Streptomyces sp. GF3587 is highly specific for its substrate and forms only the (R) isomer.
